Enzyme: rhodopsin kinase
EC 2.7.11.14
Class: Transferases > Transferring phosphorus-containing groups > Protein-serine/threonine kinases
Systematic name: ATP:rhodopsin phosphotransferase
Also called: cone opsin kinase; G-protein-coupled receptor kinase 1; GPCR kinase 1; GRK1; GRK7; opsin kinase; opsin kinase (phosphorylating); rhodopsin kinase (phosphorylating); RK; STK14

Reaction
  ATP + rhodopsin = ADP + phosphorhodopsin

Reactions in KEGG
  ATP + Rhodopsin <=> ADP + Phosphorhodopsin (R02903)

Substrates
  ATP; rhodopsin

Products
  ADP; phosphorhodopsin

Comment
  Requires G-protein for activation and therefore belongs to the family of G-protein-dependent receptor kinases (GRKs). Acts on the bleached or activated form of rhodopsin; also phosphorylates the beta-adrenergic receptor, but more slowly. Does not act on casein, histones or phosphvitin. Inhibited by Zn2+ and digitonin (cf. EC 2.7.11.15, beta-adrenergic-receptor kinase and EC 2.7.11.16, G-protein-coupled receptor kinase).

Orthologs
  rhodopsin kinase (GRK1_7, K00909): human GRK7, GRK1

History
  EC 2.7.11.14 created 1989 as EC 2.7.1.125 (EC 2.7.1.97 created 1978, incorporated 1992), transferred 2005 to EC 2.7.11.14

References
  Benovic JL et al. Light-dependent phosphorylation of rhodopsin by beta-adrenergic receptor kinase. Nature 321:869-72 (1986) PMID:3014340
  Shichi H and Somers RL. Light-dependent phosphorylation of rhodopsin. Purification and properties of rhodopsin kinase. J Biol Chem 253:7040-6 (1978) PMID:690139
  Palczewski K et al. Purification and characterization of rhodopsin kinase. J Biol Chem 263:14067-73 (1988) PMID:2844754
  Weller M et al. Light-stimulated phosphorylation of rhodopsin in the retina: the presence of a protein kinase that is specific for photobleached rhodopsin. Proc Natl Acad Sci U S A 72:381-5 (1975) PMID:164024
  Cha K et al. Rhodopsin kinase: expression in baculovirus-infected insect cells, and characterization of post-translational modifications. Proc Natl Acad Sci U S A 94:10577-82 (1997) PMID:9380677
  Khani SC et al. Characterization and chromosomal localization of the gene for human rhodopsin kinase. Genomics 35:571-6 (1996) PMID:8812493
  Chen CK et al. Characterization of human GRK7 as a potential cone opsin kinase. Mol Vis 7:305-13 (2001) PMID:11754336
  Willets JM et al. Non-visual GRKs: are we seeing the whole picture? Trends Pharmacol Sci 24:626-33 (2003) PMID:14654303
